Pathway figure: Trigeminal nociceptive sensory transduction involves a precise signaling cascade
Paper: Pain Management with Natural Products: Neurophysiological Insights. Mamoru Takeda, et al. Int J Mol Sci. 2025 Jul;26(13). PMC12249732, F2

Caption: Trigeminal nociceptive sensory transduction involves a precise signaling cascade. When noxious mechanical stimulation is applied to the tissue, it activates a generator potential in the peripheral terminal of trigeminal ganglion (TG) neurons. This depolarization subsequently opens Nav and Kv channels, thereby generating action potentials. These action potentials are conducted through primary afferent TG neurons to the central terminal in nociceptive neurons within the spinal trigeminal subnucleus caudalis (SpVc). Here, presynaptic Cav channels open, leading to the release of neurotransmitters into the synaptic cleft. These neurotransmitters then bind to postsynaptic ionotropic glutamate receptors, activating excitatory postsynaptic potentials (EPSPs). If the EPSP amplitude surpasses the action potential threshold, a barrage of action potentials is conducted to higher centers in the pain pathway, resulting in pain perception. TG = trigeminal ganglion, Nav = voltage-gated sodium channel, Kv = voltage-gated potassium channel, Cav = voltage-gated calcium channel, SpVc = spinal trigeminal nucleus caudalis, EPSP = excitatory postsynaptic potential, ASIC = acid-sensing ion channel, TRPA1 = transient receptor potential ankyrin 1
